RXFP3
Class: G protein-coupled receptor
Family: Relaxin family peptide receptors
Genes: human RXFP3; mouse Rxfp3; rat Rxfp3

Ligands:
- Endogenous: relaxin-3 [Rln3] (agonist, full agonist; pIC50 8.0; rat; PMID 23456488)
- Endogenous: relaxin-3 [RLN3] (agonist, full agonist; pKi 7.8-8.9; human; PMID 22257012, 18434306, 17351017)
- Endogenous: relaxin-3 [RLN3] (agonist, full agonist; pIC50 9.4-9.6; human; PMID 15367576, 14522968)
- Endogenous: relaxin-3 (B chain) [RLN3] (agonist, full agonist; pIC50 6.9; human; PMID 14522968)
- Endogenous: INSL5 [INSL5] (antagonist; pKi 7.0; human; PMID 18582868)
- B1-27 (agonist; pKi 5.9; human; PMID 32133341)
- DOTA/Eu relaxin-3 (agonist; pKd 8.7; human; PMID 22187146)
- H3 14s18 stapled B-chain (agonist, full agonist; pIC50 7.5; human; PMID 31220339, 27498038)
- H3 Ac-B10-27(13-17 HC) (agonist, full agonist; pIC50 8.5; human; PMID 27464307)
- H3B10-27(13/17αF) (agonist; pEC50 8.2; human)
- H3B10-27(13/17αF) (agonist; pKi 6.8; human; PMID 37439676)
- NanoLuc R3/I5 chimera (agonist; human; PMID 30102931, 28631012, 38677442)
- R3(BΔ23-27)R/I5 chimeric peptide (agonist, partial agonist; pIC50 9.4; human; PMID 25496752)
- R3(BΔ23-27)R/I5 chimeric peptide (agonist, partial agonist; pIC50 10.1; rat; PMID 25496752)
- R3/I5 (agonist, full agonist; pIC50 9.3; human; PMID 15465925, 23135160)
- R3/I5- SmBiT (agonist; pKd 9.2; human; PMID 29770870)
- WNN0109-C011 (agonist; pEC50 5.6; human; PMID 34946593)
- [125I]relaxin-3 (human) (agonist, full agonist; pKd 9.5; human; PMID 14522968)
- [125I]relaxin-3-B/INSL5 A chimera (agonist; pKd 9.3; human; PMID 15465925)
- [G(B24)S]R3/I5 (agonist; pIC50 10.1; human; PMID 28607363)
- compound 10d [PMID: 34855388] (agonist; pEC50 8.5; human; PMID 34855388)
- compound 10d [PMID: 34855388] (agonist; pKi 7.2; human; PMID 34855388)
- compound 4 [PMID: 30824200] (agonist; pEC50 7.9; human; PMID 30824200)
- europium-labelled relaxin-3-B/INSL5 A chimera (agonist; pKd 8.3; human; PMID 21384867)
- europium-labelled relaxin-3-B/INSL5 A chimera (agonist, full agonist; pKd 9.3; human; PMID 21384867, 22257012)
- minimised relaxin-3 analogue 2 (agonist, full agonist; pEC50 8.4-10.4; human; PMID 22257012)
- minimised relaxin-3 analogue 2 (agonist, full agonist; pKi 7.9; human; PMID 22257012, 28864207)
- relaxin [RLN2] (agonist, full agonist; pEC50 7.1-8.4; human; PMID 20159943, 24641548)
- relaxin [RLN2] (agonist, full agonist; pKd 10.0; human; PMID 20159943)
- relaxin-3 [RLN3] (agonist, full agonist; pEC50 8.3-9.9; human; PMID 20159943, 22257012, 24641548, 18434306, 17351017)
- relaxin-3 B chain dimer (agonist, full agonist; pKi 6.6; human; PMID 17351017)
- 135PAM1 (allosteric modulator, positive; pEC50 6.1; human; PMID 22347403)
- R3 B1-22R (antagonist, selective; pKi 7.4; human; PMID 21384867)
- R3 B1-22R (antagonist; pKi 7.7; human; PMID 25792111)
- R3(BΔ23-27)R/I5 chimeric peptide (antagonist; pIC50 9.2; rat; PMID 25496752)
- R3(BΔ23-27)R/I5 chimeric peptide (antagonist; pIC50 8.1; human; PMID 25496752)
- R3(BΔ23-27)R/I5 chimeric peptide (antagonist; pKi 8.5; human; PMID 21384867)
- R3(BΔ23-27)R/I5 chimeric peptide (antagonist; pEC50 8.9-9.0; human; PMID 24641548)
- R3(BΔ23-27)R/I5 chimeric peptide (antagonist; pIC50 9.2; human; PMID 17606621)
- RLX-33 (antagonist, selective; pIC50 5.6; human; PMID 35594150)
- europium-labelled R3(B1-22R) (antagonist; pKd 7.6; human; PMID 25792111)
- minimised relaxin-3 analogue 3 (antagonist, selective; pKi 7.6; human; PMID 22257012)

Rank order of potency: relaxin-3 > relaxin-3 (B chain) > relaxin (Human)
Rank order of potency: relaxin-3 > relaxin-3 (B chain) > relaxin (Rat)